A compound

Reactions
- Fructan(n+1) + H2O <=> D-Fructose + Fructan(n) (R00879, EC 3.2.1.80)

Pathways
- Fructose and mannose metabolism (map00051)
- Carbohydrate digestion and absorption (map04973)

The compound described above: Fructan
KEGG compound C01355
Also called: beta-D-Fructan

Comment
- Generic compound in reaction hierarchy
- Inulin
- Levan
- Same as: G10535

Cross-references
- PubChem: 4558
